# L-Tryptophan:oxygen oxidoreductase (deaminating)
KEGG reaction R00677

## Equation
L-Tryptophan + H2O + Oxygen <=> Indolepyruvate + Ammonia + Hydrogen peroxide

## Compounds
- H2O (C00001, H2O)
- Oxygen (C00007, O2)
- Ammonia (C00014, NH3)
- Hydrogen peroxide (C00027, H2O2)
- L-Tryptophan (C00078, C11H12N2O2)
- Indolepyruvate (C00331, C11H9NO3)

## Substrate-product pairs
- L-Tryptophan / Indolepyruvate (RC00006)
- Oxygen / Hydrogen peroxide (RC02755)

## Pathways
- Tryptophan metabolism (map00380)
- Metabolic pathways (map01100)

## Enzymes
- L-amino-acid oxidase (EC 1.4.3.2)

## Orthologs
- L-amino-acid oxidase (IL4I1, K03334): human IL4I1

## Cross-references
- RHEA: 61247
